benzylsuccinate synthase
EC 4.1.99.11
Class: Lyases > Carbon-carbon lyases > Other carbon-carbon lyases
Systematic name: benzylsuccinate fumarate-lyase (toluene-forming)
Also called: benzylsuccinate fumarate-lyase

[Reaction]
  benzylsuccinate = toluene + fumarate

[Reactions in KEGG]
  Toluene + Fumarate <=> Benzylsuccinate (R05598)

[Substrates]
  benzylsuccinate

[Products]
  toluene; fumarate

[Pathways]
  Toluene degradation (map00623)
  Metabolic pathways (map01100)
  Microbial metabolism in diverse environments (map01120)

[Comment]
  A glycyl radical enzyme that is inhibited by benzyl alcohol, benzaldehyde, phenylhydrazine and is inactivated by oxygen.

[Orthologs]
  benzylsuccinate synthase beta subunit (bssB, K29040)
  benzylsuccinate synthase alpha subunit (bssA, K07540)
  benzylsuccinate synthase gamma subunit (bssC, K29041)

[History]
  EC 4.1.99.11 created 2000

[References]
  Beller HR and Spormann AM. Analysis of the novel benzylsuccinate synthase reaction for anaerobic toluene activation based on structural studies of the product. J Bacteriol 180:5454-7 (1998) PMID:9765580
  Leuthner B et al. Biochemical and genetic characterization of benzylsuccinate synthase from Thauera aromatica: a new glycyl radical enzyme catalysing the first step in anaerobic toluene metabolism. Mol Microbiol 28:615-28 (1998) PMID:9632263
